Estradiol
Macaca, Comparative Toxicogenomics Database, MeSH D004958

Estradiol affects the expression of protein:
- PRL (PMID 3964786)

Estradiol results in increased expression of protein:
- PRL (PMID 3346359)

Interactions in context:
- Clomiphene inhibits the reaction [Estradiol results in increased expression of PRL protein] (PMID 3346359)
